ACACB: pathway-derived functional interactions
Reactome functional interaction network. Organism: Homo sapiens.

- ACACB is acted on by [catalysis] HLCS.
- ACACB is acted on by [expression control] SP1.